Candidate Homo sapiens genes, from OCR of the figure and alias matching: NGF, RAC1, TNFRSF19, SLC2A4RG, PTK2B

Caption: Activation of the TROY receptor by possible interaction with NgR1-LINGO complex elicits a signaling pathway to recruit Pyk2 to the TROY receptor complex. Pyk2 functions to induce Rac1 activation potentially by influencing a Rac guanine nucleotide exchange factor (GEF) to drive glioma cell migration and invasion.
Paper: TROY (TNFRSF19) is Overexpressed in Advanced Glial Tumors and Promotes Glioblastoma Cell Invasion via Pyk2-Rac1 Signaling. Vincent M. Paulino, et al. Mol Cancer Res. ;8(11):1558-1567. PMC3092528, Figure 6
Pathway figure: TROY (TNFRSF19) is Overexpressed in Advanced Glial Tumors and Promotes Glioblastoma Cell Invasion via Pyk2-Rac1 Signaling
